GOLGA6L9 (Homo sapiens): relations recorded in Comparative Toxicogenomics Database
Pathway Commons computed the links between genes from records about chemicals. Many just mean that two genes share a chemical or a treatment in the cited papers.

GOLGA6L9 has its expression controlled by INS [PMID 28628672].
GOLGA6L9 is affected by 2,3,7,8-tetrachlorodibenzodioxine [PMID 22574217]; 3-isobutyl-1-methyl-7H-xanthine [PMID 28628672]; 4,4'-sulfonyldiphenol [PMID 28628672]; aristolochic acid A [PMID 33212167]; bisphenol A [PMID 28628672]; bisphenol F [PMID 28628672]; cadmium atom [PMID 24376830]; dexamethasone [PMID 28628672]; indometacin [PMID 28628672]; silicon dioxide [PMID 25895662]; sodium arsenite [PMID 34032870]; urethane [PMID 28818685].